Automatic matches of the figure's words to Homo sapiens gene names (unchecked): APC, TREX1, FAS
Automatic matches of the figure's words to Mus musculus gene names (unchecked): Gy, Apc, 1T, Trex1, Fas

Caption: Optimising radiation dose and delivery for optimal immunogenicity. Small doses of radiation delivered in conventional fractionated radiotherapy are believed to have immunosuppressive effects in the tumour microenvironment; accumulation of immunosuppressive cell types such as myeloid-derived suppressor cells (MDSCs), regulatory T cells (Tregs) and M2 macrophages repress anti-tumour immunity. This immunosuppressive effect is somewhat counterbalanced by the normalising effect low dose radiation has on the tumour vasculature. Higher doses of radiation, such as those used in hypofractionation, can have a stimulatory immunogenic effect mediated by increased antigen presenting cell (APC) maturation, in addition to augmented T cell infiltration and enhanced expression of immunogenic proteins including MHC class I, ICAM and FAS on tumour cells. However, once the dose of radiation surpasses 12–18 Gy, immunogenicity is compromised: TREX1, an exonuclease, is induced leading to degradation of cytoplasmic DNA, thus negatively regulating the cGAS-STING pathway.
Paper: Radiation and Immunotherapy in Upper Gastrointestinal Cancers: The Current State of Play. Noel E. Donlon, et al. Int J Mol Sci. 2021 Feb;22(3):1071. PMC7865314, F4
Pathway figure: Optimising radiation dose and delivery for optimal immunogenicity
